Reaction: CO2 + ethanolamine = H(+) + L-serine
Mass and charge balanced.

The same reaction in each source database:
- BiGG: CO2 CO2 + Ethanolamine = H+ + L-Serine
- KEGG: L-Serine <=> Ethanolamine + CO2
- MetaCyc: H+ + L-serine => ethanolamine + CO2
- Rhea: L-serine + H(+) = ethanolamine + CO2
- SABIO-RK: L-Serine = CO2 + Ethanolamine
- ModelSEED: L-Serine + H+ = CO2 + Aminoethanol

Names: Serine decarboxylase; RXN-5641.c; RXN-5641; rxn1178_x; rxn1178_r
EC numbers: 4.1.1; 4.1.1.-
Source identifiers: BiGG SERDC, BiGG SERDC_m, KEGG R12757, MetaCyc RXN-5641, Rhea 45824, SABIO-RK 15656, ModelSEED rxn24108, ModelSEED rxn32788, ModelSEED rxn32793
MetaNetX MNXR104335
